Reactions of EC class 3.4.21 outside named pathways (BKMS-react) (part 2 of 2)

102. urokinase plasminogen activator + H2O = urokinase plasminogen activator + propeptide of urokinase plasminogen activator
   enzyme: matriptase (EC 3.4.21.109)
   note: natural substrates, generic, protein
   ids: BRENDA BS394076
103. active factor Va + H2O = inactive factor V + domain B
   enzyme: Protein C (activated) (EC 3.4.21.69)
   note: natural substrates
   ids: BRENDA BS393916
104. proacrosin + H2O = acrosin + peptide
   enzyme: acrosin (EC 3.4.21.10)
   note: natural substrates, generic
   ids: BRENDA BS390298
105. protein C + H2O = small peptides
   enzyme: leukocyte elastase (EC 3.4.21.37)
   note: natural substrates
   ids: BRENDA BS362213
106. complement component C5 + H2O = complement component C5a + complement component C5b
   enzyme: classical-complement-pathway C3/C5 convertase (EC 3.4.21.43); alternative-complement-pathway C3/C5 convertase (EC 3.4.21.47)
   note: natural substrates
   ids: BRENDA BS36902
107. complement component C3b + H2O = complement component iC3b
   enzyme: complement factor I (EC 3.4.21.45)
   note: natural substrates
   ids: BRENDA BS383107
108. fibrinogen 1 + H2O = fibrin 1 + fibrinopeptide A + fibrinopeptide B
   enzyme: thrombin (EC 3.4.21.5)
   note: natural substrates, generic
   ids: BRENDA BS365607
109. fibrinogen 2 + H2O = fibrin 2 + fibrinopeptide A + fibrinopeptide B
   enzyme: thrombin (EC 3.4.21.5)
   note: natural substrates, generic
   ids: BRENDA BS365608
110. intercellular adhesion molecule-1 + H2O = fragments
   enzyme: cathepsin G (EC 3.4.21.20)
   note: natural substrates, protein
   ids: BRENDA BS365272
111. pro-growth hormone-releasing hormone + H2O = growth hormone-releasing hormone + pro-peptide of growth hormone-releasing hormone
   enzyme: Proprotein convertase 1 (EC 3.4.21.93)
   note: natural substrates, generic
   ids: BRENDA BS383313
112. pro-growth hormone-releasing hormone + H2O = growth hormone-releasing hormone + GHRH-RP + pro-peptide of growth hormone-releasing hormone
   enzyme: Proprotein convertase 1 (EC 3.4.21.93)
   note: natural substrates, generic
   ids: BRENDA BS383312
113. pro-matrix metalloprotease 9 + H2O = matrix metalloprotease 9 + propeptide
   enzyme: chymase (EC 3.4.21.39)
   note: natural substrates, generic, protein
   ids: BRENDA BS383319
114. pro-islet amyloid polypeptide + H2O = islet amyloid polypeptide processing intermediate + N-terminal pro-peptide
   enzyme: proprotein convertase 2 (EC 3.4.21.94)
   note: natural substrates, generic, protein
   ids: BRENDA BS383317
115. pro-islet amyloid polypeptide + H2O = islet amyloid polypeptide + pro-peptides of islet amyloid polypeptide
   enzyme: Proprotein convertase 1 (EC 3.4.21.93)
   note: natural substrates, generic, protein
   ids: BRENDA BS383316
116. SpoIVFA + H2O = cleaved SpoIVFA + extracellular domain peptide of SpoIVFA
   enzyme: SpoIVB peptidase (EC 3.4.21.116)
   note: natural substrates, generic, protein
   ids: BRENDA BS390313
117. SpoIVFA + H2O = cleaved SpoIVFA + extracellular domain peptides of SpoIVFA
   enzyme: SpoIVB peptidase (EC 3.4.21.116)
   note: natural substrates, generic, protein
   ids: BRENDA BS390314
118. profilaggrin + H2O = filaggrin + propeptide of filaggrin
   enzyme: matriptase (EC 3.4.21.109)
   note: natural substrates, generic, protein
   ids: BRENDA BS394047
119. fibronectin + H2O = fibronectin peptide fragments
   enzyme: peptidase Do (EC 3.4.21.107)
   note: natural substrates, generic, protein
   ids: BRENDA BS393990
120. Gurken protein + H2O = PQRKVRMA + HIVFSFFV
   enzyme: rhomboid protease (EC 3.4.21.105)
   note: natural substrates
   ids: BRENDA BS417957
121. TatA protein + H2O = MESTIATA + AFGSPWQL
   enzyme: rhomboid protease (EC 3.4.21.105)
   note: natural substrates
   ids: BRENDA BS418095
122. casein + H2O = hydrolyzed casein
   enzyme: Endopeptidase La (EC 3.4.21.53); Venombin AB (EC 3.4.21.55); Oryzin (EC 3.4.21.63); peptidase K (EC 3.4.21.64); Thermomycolin (EC 3.4.21.65); Thermitase (EC 3.4.21.66); Endopeptidase So (EC 3.4.21.67); Pancreatic endopeptidase E (EC 3.4.21.70); Glutamyl endopeptidase II (EC 3.4.21.82); Lactocepin (EC 3.4.21.96); DegQ peptidase (EC 3.4.21.B50)
   note: natural substrates, generic
   ids: BRENDA BS15305
123. coagulogen + H2O = coagulin + propeptide
   enzyme: Limulus clotting enzyme (EC 3.4.21.86)
   note: natural substrates, generic, protein
   ids: BRENDA BS448512
124. complement component C4b + H2O = complement component C4c + C4d
   enzyme: complement factor I (EC 3.4.21.45)
   note: natural substrates
   ids: BRENDA BS74402
125. complement factor B + H2O = Bb fragment + Ba fragment
   enzyme: complement factor D (EC 3.4.21.46)
   note: natural substrates
   ids: BRENDA BS393962
126. Elastin + H2O = Fragments of elastin
   enzyme: cathepsin G (EC 3.4.21.20)
   note: natural substrates
   ids: BRENDA BS17351
127. casein + H2O = fragments of casein
   enzyme: chymotrypsin (EC 3.4.21.1)
   note: natural substrates, generic
   ids: BRENDA BS355582
128. 52 kDa prostatic acid phosphatase + H2O = 33 kDa prostatic acid phosphatase + 19 kDa fragment
   enzyme: prostase (EC 3.4.21.B12)
   note: natural substrates
   ids: BRENDA BS361863
129. amelogenin + H2O = amelogenin fragments
   enzyme: prostase (EC 3.4.21.B12)
   note: natural substrates
   ids: BRENDA BS361858
130. pro-prostate-specific antigen + H2O = activated prostate-specific antigen
   enzyme: prostase (EC 3.4.21.B12)
   note: natural substrates
   ids: BRENDA BS361861
131. semenogelin + H2O = semenogelin fractions
   enzyme: semenogelase (EC 3.4.21.77)
   note: natural substrates, generic
   ids: BRENDA BS370607
132. thrombospondin + H2O = peptide fragments
   enzyme: cathepsin G (EC 3.4.21.20)
   note: natural substrates, generic, protein
   ids: BRENDA BS365266
133. pro-factor XIII + H2O = factor XIII
   enzyme: thrombin (EC 3.4.21.5)
   note: natural substrates
   ids: BRENDA BS365592
134. streptokinase precursor + H2O = streptokinase
   enzyme: Signal peptidase I (EC 3.4.21.89)
   note: natural substrates
   ids: BRENDA BS366165
135. polyprotein of IPNV + H2O = pVP2 + VP3 + VP4
   enzyme: infectious pancreatic necrosis birnavirus Vp4 peptidase (EC 3.4.21.115)
   note: natural substrates
   ids: BRENDA BS366430
136. high molecular weight kininogen profactor + H2O = activated kininogen + bradykinin
   enzyme: hyaluronan-binding serine protease (EC 3.4.21.B1)
   note: natural substrates
   ids: BRENDA BS370679
137. fibronectin + H2O = fragments of fibronectin
   enzyme: cathepsin G (EC 3.4.21.20)
   note: natural substrates, protein
   ids: BRENDA BS365270
138. laminin + H2O = fragments of laminin
   enzyme: cathepsin G (EC 3.4.21.20); Myeloblastin (EC 3.4.21.76)
   note: natural substrates, protein
   ids: BRENDA BS15656
139. human brm protein + H2O = 160 kDa fragment of brm protein + 20 kDa fragment of brm protein
   enzyme: cathepsin G (EC 3.4.21.20)
   note: natural substrates
   ids: BRENDA BS365279
140. factor X + H2O = fragments of factor X
   enzyme: coagulation factor IXa (EC 3.4.21.22)
   note: natural substrates, protein
   ids: BRENDA BS365280
141. protease-activated receptor-1 + H2O = activated PAR-1
   enzyme: thrombin (EC 3.4.21.5)
   note: natural substrates
   ids: BRENDA BS365606
142. signal peptides from preproteins + H2O = mature proteins
   enzyme: Signal peptidase I (EC 3.4.21.89)
   note: natural substrates, generic, protein
   ids: BRENDA BS366157
143. complement component C4 + H2O = 2 fragments of complement C4
   enzyme: mannan-binding lectin-associated serine protease-2 (EC 3.4.21.104)
   note: natural substrates, protein
   ids: BRENDA BS375096
144. l-Mgm1 + H2O = s-Mgm1 + N-terminal putative transmembrane segment
   enzyme: rhomboid protease (EC 3.4.21.105)
   note: natural substrates
   ids: BRENDA BS375168
145. Limulus clotting factor B = Limulus clotting factor Bbar
   enzyme: limulus clotting factor C (EC 3.4.21.84)
   note: natural substrates
   ids: BRENDA BS380644
146. glucose-dependent insulinotropic polypeptide precursor + H2O = glucose-dependent insulinotropic polypeptide + propeptide of glucose-dependent insulinotropic polypeptide
   enzyme: Proprotein convertase 1 (EC 3.4.21.93)
   note: natural substrates, generic, protein
   ids: BRENDA BS383172
147. intermediate of cytochrome c peroxidase + H2O = mature cytochrome c peroxidase + peptide
   enzyme: Signal peptidase I (EC 3.4.21.89)
   note: natural substrates, generic
   ids: BRENDA BS383216
148. polyprotein of BSNV + H2O = pVP2 + VP3 + VP4
   enzyme: infectious pancreatic necrosis birnavirus Vp4 peptidase (EC 3.4.21.115)
   note: natural substrates
   ids: BRENDA BS383295
149. pre-LHCP protein + H2O = LHCP protein + transit peptide
   enzyme: C-terminal processing peptidase (EC 3.4.21.102)
   note: natural substrates, generic
   ids: BRENDA BS383299
150. pre-RBCS protein + H2O = RBCS protein + transit peptide
   enzyme: C-terminal processing peptidase (EC 3.4.21.102)
   note: natural substrates, generic
   ids: BRENDA BS383300
151. pro-matrix metalloprotease 2 + H2O = matrix metalloprotease 2 + propeptide
   enzyme: chymase (EC 3.4.21.39)
   note: natural substrates, generic, protein
   ids: BRENDA BS383318
152. prothyrotropin-releasing hormone + H2O = thyrotropin-releasing hormone + pro-peptide of thyrotropin-releasing hormone
   enzyme: Proprotein convertase 1 (EC 3.4.21.93); proprotein convertase 2 (EC 3.4.21.94)
   note: natural substrates
   ids: BRENDA BS383342
153. CLC chloride channel + H2O = proteolytically processed CLC chloride channel
   enzyme: Kexin (EC 3.4.21.61)
   note: natural substrates
   ids: BRENDA BS383102
154. feline foamy virus Env glycoprotein precursor + H2O = mature feline foamy virus leader protein Elp + SU protein + TM protein
   enzyme: Furin (EC 3.4.21.75)
   note: natural substrates
   ids: BRENDA BS383152
155. intestinal alkaline sphingomyelinase bound to mucosa + H2O = free intestinal alkaline sphingomyelinase
   enzyme: trypsin (EC 3.4.21.4)
   note: natural substrates
   ids: BRENDA BS383217
156. pro-thyrotropin-releasing hormone + H2O = fragments of pro-thyrotropin-releasing hormone
   enzyme: Proprotein convertase 1 (EC 3.4.21.93)
   note: natural substrates, protein
   ids: BRENDA BS383322
157. pre-D1 protein + H2O = D1 protein + peptide
   enzyme: C-terminal processing peptidase (EC 3.4.21.102)
   note: natural substrates, generic
   ids: BRENDA BS390292
158. BofA + H2O = fragments of BofA
   enzyme: ctpB peptidase (EC 3.4.21.B49)
   note: natural substrates
   ids: BRENDA BS390189
159. SpoIVFA + H2O = fragements of SpoIVFA
   enzyme: ctpB peptidase (EC 3.4.21.B49)
   note: natural substrates, generic
   ids: BRENDA BS390315
160. active factor VIII + H2O = inactive factor VIII + domain B
   enzyme: Protein C (activated) (EC 3.4.21.69)
   note: natural substrates
   ids: BRENDA BS393918
161. active factor VIIIa + H2O = inactive factor VIII + domain B
   enzyme: Protein C (activated) (EC 3.4.21.69)
   note: natural substrates
   ids: BRENDA BS393919
162. pro-prostasin + H2O = prostasin + propeptide of prostasin
   enzyme: matriptase (EC 3.4.21.109)
   note: natural substrates, generic, protein
   ids: BRENDA BS394043
163. protein C zymogen + H2O = activated protein C + propeptide
   enzyme: thrombin (EC 3.4.21.5)
   note: natural substrates, generic, protein
   ids: BRENDA BS394058
164. RANTES 1-68 + H2O = RANTES 4-68 + peptide
   enzyme: cathepsin G (EC 3.4.21.20)
   note: natural substrates, generic
   ids: BRENDA BS394062
165. active factor Va + H2O = inactive factor V heavy chain + peptide fragment 307-709
   enzyme: Protein C (activated) (EC 3.4.21.69)
   note: natural substrates
   ids: BRENDA BS393917
166. cytochrome c peroxidase + H2O = processed cytochrome c peroxidase + targeting sequence peptide
   enzyme: rhomboid protease (EC 3.4.21.105)
   note: natural substrates, generic
   ids: BRENDA BS393968
167. decorin + H2O = decorin peptide fragments
   enzyme: peptidase Do (EC 3.4.21.107)
   note: natural substrates, generic, protein
   ids: BRENDA BS393970
168. epidermal growth factor receptor + H2O = EGFR135 + EGFR110
   enzyme: matriptase (EC 3.4.21.109)
   note: natural substrates
   ids: BRENDA BS393973
169. matrix Gla protein + H2O = processed matrix Gla protein + 12 kDa peptide
   enzyme: peptidase Do (EC 3.4.21.107)
   note: natural substrates
   ids: BRENDA BS394023
170. myelin basic protein + H2O = myelin basic protein peptide fragments
   enzyme: cathepsin G (EC 3.4.21.20)
   note: natural substrates, generic, protein
   ids: BRENDA BS394029
171. stromelysin + H2O = activated stromelysin + propeptide of stromelysin
   enzyme: matriptase (EC 3.4.21.109)
   note: natural substrates, generic, protein
   ids: BRENDA BS394066
172. TatA + H2O = processed TatA + N-terminal extension peptide
   enzyme: rhomboid protease (EC 3.4.21.105)
   note: natural substrates, generic, protein
   ids: BRENDA BS394069
173. Immunoglobulin A + H2O = immunoglobulin Fabalpha + immunoglobulin Fc
   enzyme: IgA-specific serine endopeptidase (EC 3.4.21.72)
   note: natural substrates, protein
   ids: BRENDA BS15590
174. human immunoglobulin A1 + H2O = immunoglobulin Fabalpha + immunoglobulin Fc
   enzyme: IgA-specific serine endopeptidase (EC 3.4.21.72)
   note: natural substrates, protein
   ids: BRENDA BS431022
175. complement component C2 + H2O = 2 fragments of complement component C2
   enzyme: mannan-binding lectin-associated serine protease-2 (EC 3.4.21.104)
   note: natural substrates, protein
   ids: BRENDA BS375095
176. immunoglobulin A1 + H2O = oligopeptides derived from immunoglobulin A1
   enzyme: IgA-specific serine endopeptidase (EC 3.4.21.72)
   note: natural substrates, generic, protein
   ids: BRENDA BS37237
177. aggrecan + H2O = aggrecan fragments
   enzyme: peptidase Do (EC 3.4.21.107)
   note: natural substrates, generic, protein
   ids: BRENDA BS413251
178. Glu-plasminogen + H2O = angiostatin 4.5 (AS4.5)
   enzyme: plasmin (EC 3.4.21.7)
   note: natural substrates
   ids: BRENDA BS410846
179. full-length (pro)renin receptor + H2O = soluble (pro)renin receptor + 10 kDa fragment of (pro)renin receptor
   enzyme: Furin (EC 3.4.21.75)
   note: natural substrates, generic, protein
   ids: BRENDA BS410826
180. human SP-D protein + H2O = SP-D protein peptide fragments
   enzyme: leukocyte elastase (EC 3.4.21.37)
   note: natural substrates, generic, protein
   ids: BRENDA BS410859
181. membrane type-1 matrix metalloproteinase proenzyme + H2O = membrane type-1 matrix metalloproteinase + propeptide of membrane type-1 matrix metalloproteinase
   enzyme: Furin (EC 3.4.21.75)
   note: natural substrates, generic, protein
   ids: BRENDA BS410898
182. PrcA + H2O = PrcA1 + PrcA2
   enzyme: trepolisin (EC 3.4.21.B21)
   note: natural substrates
   ids: BRENDA BS410946
183. pre-SceD protein + H2O = SceD + presequence of pre-SceD
   enzyme: Signal peptidase I (EC 3.4.21.89)
   note: natural substrates
   ids: BRENDA BS410948
184. pro-B-type natriuretic peptide + H2O = B-type natriuretic peptide + pro-peptide of B-type natriuretic peptide
   enzyme: Furin (EC 3.4.21.75)
   note: natural substrates, generic
   ids: BRENDA BS410954
185. pro-BMP4 + H2O = BMP4 + propeptide of BMP4
   enzyme: Furin (EC 3.4.21.75)
   note: natural substrates, generic, protein
   ids: BRENDA BS410956
186. pro-CD109 + H2O = CD109 + CD109 propeptide
   enzyme: Furin (EC 3.4.21.75)
   note: natural substrates, generic, protein
   ids: BRENDA BS410957
187. probrain derived neurotrophic factor + H2O = mature brain derived neurotrophic factor
   enzyme: plasmin (EC 3.4.21.7)
   note: natural substrates, protein
   ids: BRENDA BS410965
188. SP-D protein + H2O = SP-D protein peptide fragments
   enzyme: leukocyte elastase (EC 3.4.21.37)
   note: natural substrates, generic, protein
   ids: BRENDA BS411019
189. E-cadherin + H2O = 85 kDa N-terminal fragment + 40 kDa C-terminal fragment
   enzyme: peptidase Do (EC 3.4.21.107)
   note: natural substrates, generic, protein
   ids: BRENDA BS417938
190. LacYTM2 protein + H2O = DINHISKS + DTGIIFAA
   enzyme: rhomboid protease (EC 3.4.21.105)
   note: natural substrates
   ids: BRENDA BS417986
191. Lassa virus glycoprotein precursor protein + H2O = peripheral virion attachment protein GP1 + fusion-active transmembrane protein GP2
   enzyme: site-1 protease (EC 3.4.21.112)
   note: natural substrates, generic, protein
   ids: BRENDA BS417988
192. lymphocytic choriomeningitis virus glycoprotein precursor protein + H2O = peripheral virion attachment protein GP1 + fusion-active transmembrane protein GP2
   enzyme: site-1 protease (EC 3.4.21.112)
   note: natural substrates
   ids: BRENDA BS417994
193. BP180/type XVII collagen + H2O = peptide p561 + peptide p506
   enzyme: leukocyte elastase (EC 3.4.21.37)
   note: natural substrates, generic
   ids: BRENDA BS417904
194. pro-kallikrein 1 + H2O = kallikrein 1
   enzyme: kallikrein 8 (EC 3.4.21.118)
   note: natural substrates
   ids: BRENDA BS418034
195. pro-kallikrein 11 + H2O = kallikrein 11
   enzyme: kallikrein 8 (EC 3.4.21.118)
   note: natural substrates
   ids: BRENDA BS418035
196. pro-nerve growth factor + H2O = mature nerve growth factor and smaller fragments
   enzyme: Tryptase (EC 3.4.21.59)
   note: natural substrates
   ids: BRENDA BS418036
197. pro-transforming growth factor-beta1 + H2O = transforming growth factor-beta1 + propeptide
   enzyme: Furin (EC 3.4.21.75)
   note: natural substrates, generic, protein
   ids: BRENDA BS448868
198. proteinase-activated receptor 2 N-terminus + H2O = GPNSKGRSLIGRLDTPPPITGKGAPVEPGFSVDEFSAS + VLTGKLTTVFLP
   enzyme: leukocyte elastase (EC 3.4.21.37)
   note: natural substrates
   ids: BRENDA BS418050
199. fibrin + H2O = soluble fibrin fragments
   enzyme: plasmin (EC 3.4.21.7)
   note: natural substrates, generic, protein
   ids: BRENDA BS417946
200. succinyl-YISRRLL-7-amido-4-methylcoumarin + H2O = succinyl-YISRRLL + 7-amino-4-methylcoumarin
   enzyme: site-1 protease (EC 3.4.21.112)
   note: natural substrates
   ids: BRENDA BS418090
201. Pyr-RTKR-7-amido-4-methylcoumarin + H2O = Pyr-RTKR + 7-amino-4-methylcoumarin
   enzyme: pestivirus NS3 polyprotein peptidase (EC 3.4.21.113)
   note: natural substrates
   ids: BRENDA BS418052
202. Ac-AISRRLL-7-amido-4-methylcoumarin + H2O = Ac-AISRRLL + 7-amino-4-methylcoumarin
   enzyme: site-1 protease (EC 3.4.21.112)
   note: natural substrates
   ids: BRENDA BS430845
203. Ac-FISRRLL-7-amido-4-methylcoumarin + H2O = Ac-FISRRLL + 7-amino-4-methylcoumarin
   enzyme: site-1 protease (EC 3.4.21.112)
   note: natural substrates
   ids: BRENDA BS430846
204. Ac-IAVGRTLK-7-amido-4-methylcoumarin + H2O = Ac-IAVGRTLK + 7-amino-4-methylcoumarin
   enzyme: site-1 protease (EC 3.4.21.112)
   note: natural substrates
   ids: BRENDA BS430847
205. Ac-IYISRRLL-7-amido-4-methylcoumarin + H2O = Ac-IYISRRLL + 7-amino-4-methylcoumarin
   enzyme: site-1 protease (EC 3.4.21.112)
   note: natural substrates
   ids: BRENDA BS430848
206. Ac-QKSIAVGRTLK-7-amido-4-methylcoumarin + H2O = Ac-QKSIAVGRTLK + 7-amino-4-methylcoumarin
   enzyme: site-1 protease (EC 3.4.21.112)
   note: natural substrates
   ids: BRENDA BS430849
207. Ac-RKLL-7-amido-4-methylcoumarin + H2O = Ac-RKLL + 7-amino-4-methylcoumarin
   enzyme: site-1 protease (EC 3.4.21.112)
   note: natural substrates
   ids: BRENDA BS430850
208. Ac-RRLL-7-amido-4-methylcoumarin + H2O = Ac-RRLL + 7-amino-4-methylcoumarin
   enzyme: site-1 protease (EC 3.4.21.112)
   note: natural substrates
   ids: BRENDA BS430851
209. Ac-RRLQ-7-amido-4-methylcoumarin + H2O = Ac-RRLQ + 7-amino-4-methylcoumarin
   enzyme: site-1 protease (EC 3.4.21.112)
   note: natural substrates
   ids: BRENDA BS430852
210. Ac-RTLK-7-amido-4-methylcoumarin + H2O = Ac-RTLK + 7-amino-4-methylcoumarin
   enzyme: site-1 protease (EC 3.4.21.112)
   note: natural substrates
   ids: BRENDA BS430853
211. Ac-SFITRRLQ-7-amido-4-methylcoumarin + H2O = Ac-SFITRRLQ + 7-amino-4-methylcoumarin
   enzyme: site-1 protease (EC 3.4.21.112)
   note: natural substrates
   ids: BRENDA BS430854
212. Ac-YISRRLL-7-amido-4-methylcoumarin + H2O = Ac-YISRRLL + 7-amino-4-methylcoumarin
   enzyme: site-1 protease (EC 3.4.21.112)
   note: natural substrates
   ids: BRENDA BS430855
213. Ac-YSSVSRKLL-7-amido-4-methylcoumarin + H2O = Ac-YSSVSRKLL + 7-amino-4-methylcoumarin
   enzyme: site-1 protease (EC 3.4.21.112)
   note: natural substrates
   ids: BRENDA BS430856
214. prothrombin + H2O = active thrombin + thrombin fragment 1 + prothrombin 1
   enzyme: Scutelarin (EC 3.4.21.60)
   note: natural substrates
   ids: BRENDA BS431178
215. C3 zymogen + H2O = C3b + C3a
   enzyme: classical-complement-pathway C3/C5 convertase (EC 3.4.21.43)
   note: natural substrates
   ids: BRENDA BS430917
216. C5 zymogen + H2O = C5b + C5a
   enzyme: classical-complement-pathway C3/C5 convertase (EC 3.4.21.43)
   note: natural substrates
   ids: BRENDA BS430918
217. complement C4-bound C2 zymogen + H2O = C4a + C2b
   enzyme: complement subcomponent C1s (EC 3.4.21.42)
   note: natural substrates
   ids: BRENDA BS430935
218. complement component C3 zymogen + H2O = complement component C3b + complement component C3a
   enzyme: alternative-complement-pathway C3/C5 convertase (EC 3.4.21.47)
   note: natural substrates
   ids: BRENDA BS430939
219. complement component C5 zymogen + H2O = complement component C5b + complement component C5a
   enzyme: alternative-complement-pathway C3/C5 convertase (EC 3.4.21.47)
   note: natural substrates
   ids: BRENDA BS430942
220. pro-Tk-subtilisin + H2O = Tk-subtilisin + propeptide
   enzyme: pernisine (EC 3.4.21.B57)
   note: natural substrates, generic, protein
   ids: BRENDA BS431141
221. proform matriptase + H2O = mature matriptase
   enzyme: matriptase (EC 3.4.21.109)
   note: natural substrates
   ids: BRENDA BS431164
222. proform matriptase-2 + H2O = mature matriptase
   enzyme: matriptase (EC 3.4.21.109)
   note: natural substrates
   ids: BRENDA BS431165
223. proform pernisine + H2O = mature pernisine + signal sequence-N-terminal pro-region
   enzyme: pernisine (EC 3.4.21.B57)
   note: natural substrates
   ids: BRENDA BS431166
224. Toll-like receptor 4 + H2O = truncated Toll-like receptor 4 + ectodomain
   enzyme: prostasin (EC 3.4.21.B6)
   note: natural substrates
   ids: BRENDA BS431221
225. prochemerin chem163S + H2O = chemerin chem162R + chermerin chem158K
   enzyme: coagulation factor XIa (EC 3.4.21.27)
   note: natural substrates
   ids: BRENDA BS448870
226. complement factor B + H2O = fragment Ba + fragment Bb
   enzyme: complement factor D (EC 3.4.21.46)
   note: natural substrates, generic
   ids: BRENDA BS448517
227. immunglobulin A1 + H2O = immunglobulin Fc + immunglobulin Fab
   enzyme: IgA-specific serine endopeptidase (EC 3.4.21.72)
   note: natural substrates
   ids: BRENDA BS448687
228. immunglobulin A1 + H2O = immunglobulin Fc + immunglobulin Fd
   enzyme: IgA-specific serine endopeptidase (EC 3.4.21.72)
   note: natural substrates
   ids: BRENDA BS448688
229. peptidylarginine deiminase 4 + H2O = PAD4 peptides
   enzyme: granzyme B (EC 3.4.21.79)
   note: natural substrates, generic
   ids: BRENDA BS448840
230. pro-Notch1 + H2O = Notch1 + propeptide
   enzyme: Furin (EC 3.4.21.75)
   note: natural substrates, generic, protein
   ids: BRENDA BS448866
231. proform tissue growth factor 1beta + H2O = tissue growth factor beta1 + propeptide
   enzyme: Furin (EC 3.4.21.75)
   note: natural substrates, generic, protein
   ids: BRENDA BS448875
232. semenogelin I + H2O = KGISSQY + SNTE
   enzyme: tissue kallikrein (EC 3.4.21.35)
   note: natural substrates
   ids: BRENDA BS431191
233. modified kininogen + H2O = bradykinin + fragments of kininogen
   enzyme: plasma kallikrein (EC 3.4.21.34)
   note: natural substrates, protein
   ids: BRENDA BS365378
234. complement component C3 + H2O = component C3b + anaphylatoxin C3a
   enzyme: classical-complement-pathway C3/C5 convertase (EC 3.4.21.43)
   note: natural substrates
   ids: BRENDA BS430938
235. pro-cholecystokinin + H2O = N-terminal propeptide + C-terminal cholecystokinin 8 Gly Arg Arg peptide + remaining CCK peptide
   enzyme: Proprotein convertase 1 (EC 3.4.21.93); proprotein convertase 2 (EC 3.4.21.94)
   note: natural substrates, generic, protein
   ids: BRENDA BS383310
236. transforming growth factor beta-binding protein + H2O = transforming growth factor beta + protein
   enzyme: chymase (EC 3.4.21.39)
   note: natural substrates, protein
   ids: BRENDA BS431222
237. protein + H2O = hydrolyzed protein
   enzyme: cucumisin (EC 3.4.21.25)
   note: natural substrates, protein
   ids: BRENDA BS74163
238. butyloxycarbonyl-L-Gln-L-Ala-L-Arg-4-nitroanilide + H2O = butyloxycarbonyl-L-Gln-L-Ala-L-Arg + 4-nitroaniline
   enzyme: matriptase (EC 3.4.21.109)
   note: natural substrates
   ids: BRENDA BS417906
239. D-Leu-Phg-Arg-4-nitroanilide + H2O = D-Leu-Phg-Arg + 4-nitroaniline
   enzyme: coagulation factor IXa (EC 3.4.21.22)
   note: natural substrates
   ids: BRENDA BS410797
240. methylsulfonyl-D-cyclohexylglycyl-Arg-7-amido-4-methylcoumarin + H2O = methylsulfonyl-D-cyclohexylglycyl-Arg + 7-amino-4-methylcoumarin
   enzyme: coagulation factor IXa (EC 3.4.21.22); t-Plasminogen activator (EC 3.4.21.68)
   note: natural substrates
   ids: BRENDA BS410899